GLYCOSIDE_HYDROLASE_GENE_FAMILIES_GLYCOSIDE_HYDROLASE_FAMILY_10
Arabidopsis thaliana, PlantGSEA

Glycoside Hydrolase Gene Families ,Glycoside Hydrolase Family 10

Collection: other

Genes (11):
AT1G10050 AT4G38300 AT4G33810 RXF12 AT4G33840 AT4G08160 AT4G38650 AT4G33830 AT4G33860 AT2G14690 AT4G33820
